Pathway figure: Biosynthesis of ncAAs
Paper: Genetic Code
Expansion: Recent Developments and Emerging
Applications. Yujia Huang, et al. Chem Rev. 2025 Jan 22;125(2). PMC11758808, F5
Automatic matches of the figure's words to Homo sapiens gene names (unchecked): SEPSECS, PSTK, OBI1, ICAM3

Caption: Biosynthesis of ncAAs. (a) Biosynthesis of selenocysteine in bacteria, eukaryotes, and archaea. (b) Biosynthesis of pyrrolysine and derivatives. (c) Biosynthesis of pAF. (d) Biosynthesis of pThr. (e) Biosynthesis of 5-HTP. (f) Biosynthesis of pN-Phe. (g) Biosynthesis of DOPA. (h) Biosynthesis of ncAAs based on cysteine biosynthetic pathway. (i) Biosynthesis of sTyr. (j) Biosynthesis of 3nY and 3iY. Abbreviations: PSTK, O-phosphoseryl-tRNA kinase; Xc, Xanthomonas campestris; P4H, phenylalanine 4-hydroxylase; DHMR, dihydromonapterin reductase; PCD, pterin-4α-carbinolamine dehydratase; TPL, tyrosine phenol-lyase; 3nY, 3-nitro-l-tyrosine; 3iY, 3-iodo-l-tyrosine; Nn, Nipponia nippon
